Text mining of the figure suggests these Homo sapiens genes: FURIN, ADAM10, ADAM17

Caption: Notch receptor maturation, ligand dependent and independent activation pathway and targetable steps. Representation of Notch receptor maturation, ligand dependent and independent activation and the key enzymes involved. Text in red represents steps that can be targeted. The red star in Notch extracellular domain represents Notch activating mutations leading to ligand independent signaling. (CBF1, Su(H), Lag1), CSL; NICD, Notch intracellular domain and MAML, Mastermind-Like.
Paper: Moving Breast Cancer Therapy up a Notch. Erik W. J. Mollen, et al. Front Oncol. 2018;8:518. PMC6256059, F1
Pathway figure: Notch receptor maturation, ligand dependent and independent activation pathway and targetable steps
